An enzyme

Reaction:
  S-adenosyl-L-methionine + N-demethylindolmycin = S-adenosyl-L-homocysteine + indolmycin

Reactions in KEGG:
  S-Adenosyl-L-methionine + N-Demethylindolmycin <=> S-Adenosyl-L-homocysteine + Indolmycin (R11534)

Substrates:
  S-adenosyl-L-methionine; N-demethylindolmycin

Products:
  S-adenosyl-L-homocysteine; indolmycin

Name of this enzyme: N-demethylindolmycin N-methyltransferase
EC 2.1.1.328
Class: Transferases > Transferring one-carbon groups > Methyltransferases
Systematic name: S-adenosyl-L-methionine:N-demethylindolmycin N-methyltransferase
Also called: ind7 (gene name)

Comment:
  The enzyme, characterized from the bacterium Streptomyces griseus, catalyses the ultimate reaction in the biosynthesis of indolmycin, an antibacterial drug that inhibits the bacterial tryptophan---tRNA ligase (EC 6.1.1.2).

Orthologs:
  N-demethylindolmycin N-methyltransferase (ind7, K21282)

History:
  EC 2.1.1.328 created 2016

References:
  Du YL et al. In vitro reconstitution of indolmycin biosynthesis reveals the molecular basis of oxazolinone assembly. Proc Natl Acad Sci U S A 112:2717-22 (2015) PMID:25730866
